Relations of Homo sapiens MPC1 in HumanCyc, through Pathway Commons
The pairs below are inferred automatically from reactions and complexes. Any citations are for those, not for the pair itself.

MPC1 catalyses a step that follows the step catalysed by VDAC1 [PMID 4822737, 8726225, 11945601, 21156174, 22628554, 22628558 and 10 more]; VDAC2 [PMID 22628554, 22628558, 24280073]; VDAC3 [PMID 22628554, 22628558, 24280073].
MPC1 catalyses a step that precedes the step catalysed by PC [PMID 4822737, 4826475, 9585002, 9597748, 10229653, 11945601 and 14 more].
MPC1 controls transport of the chemical pyruvate [PMID 4822737, 11945601, 22628554, 22628558, 24280073, 25748677 and 5 more].
MPC1 is in a complex with MPC2 [PMID 14681455, 32403431, 37366179].